Mitochondrial beta-oxidation
Organism: Homo sapiens. WikiPathways WP5241.
Classified as: lipid metabolic pathway; fatty acid beta degradation pathway; classic metabolic pathway

Human mitochondrial beta-oxidation, starting with arachidonic acid, linoleic acid, oleic acid, docosahexaenoic acid, and stearic acid.

Steps of the pathway (the order is not curated; it follows the arrows of the diagram):
1. Linoleic acid is converted to Linoleoyl-CoA (catalysed by Long-chain-fatty-acid--CoA ligase; Rhea 33652; EC:6.2.1.3)
2. Linoleoyl-CoA is converted to (2E,9Z,12Z)-octadecatrienoyl-CoA (Rhea 48188)
3. (2E,9Z,12Z)-octadecatrienoyl-CoA is converted to 3S-hydroxy-9Z,12Z-octadecadienoyl-CoA
4. 3S-hydroxy-9Z,12Z-octadecadienoyl-CoA is converted to (9Z,12Z)-3-oxolinoleoyl-CoA
5. (9Z,12Z)-3-oxolinoleoyl-CoA is converted to 7Z,10Z-hexadecadienoyl-CoA
6. 7Z,10Z-hexadecadienoyl-CoA is converted to 2E,7Z,10Z-hexadecatrienoyl-CoA
7. 2E,7Z,10Z-hexadecatrienoyl-CoA is converted to 3S-hydroxy-7Z,10Z-hexadecadienoyl-CoA (catalysed by ECHS1; PMID 26251176)
8. 3S-hydroxy-7Z,10Z-hexadecadienoyl-CoA is converted to 3-oxo-7Z,10Z-hexadecadienoyl-CoA (catalysed by HSD17B10; PMID 9553139)
9. 3-oxo-7Z,10Z-hexadecadienoyl-CoA is converted to 5Z,8Z-tetradecadienoyl-CoA
10. 5Z,8Z-tetradecadienoyl-CoA is converted to 2E,5Z,8Z-tetradecatrienoyl-CoA
11. 2E,5Z,8Z-tetradecatrienoyl-CoA is converted to 3S-hydroxy-5Z,8Z-tetradecadienoyl-CoA (catalysed by ECHS1; PMID 26251176)
12. 3S-hydroxy-5Z,8Z-tetradecadienoyl-CoA is converted to 3-oxo-5Z,8Z-tetradecadienoyl-CoA (catalysed by HSD17B10; PMID 9553139)
13. 3-oxo-5Z,8Z-tetradecadienoyl-CoA is converted to 3Z,6Z-dodecadienoyl-CoA (catalysed by ACAA2)
14. 3Z,6Z-dodecadienoyl-CoA is converted to 2E,6Z-dodecadienoyl-CoA (catalysed by ECI1; PMID 7818490)
15. 2E,6Z-dodecadienoyl-CoA is converted to 3S-Hydroxy-6Z-dodecenoyl-CoA (catalysed by ECHS1; PMID 26251176)
16. 3S-Hydroxy-6Z-dodecenoyl-CoA is converted to 3-oxo-6Z-dodecenoyl-CoA (catalysed by HSD17B10; PMID 9553139)
17. 3-oxo-6Z-dodecenoyl-CoA is converted to 4Z-decenoyl-CoA (catalysed by ACAA2)
18. 4Z-decenoyl-CoA is converted to 2E,4Z-decadienoyl-CoA (catalysed by ACADSB; PMID 7698750)
19. 2E,4Z-decadienoyl-CoA is converted to 3E-decenoyl-CoA
20. 3E-decenoyl-CoA is converted to 2E-Decenoyl-CoA (catalysed by EHHADH; Rhea 45753)
21. 2E-Decenoyl-CoA is converted to 3S-hydroxy-decanoyl-CoA (catalysed by ECHS1; PMID 26251176)
22. 3S-hydroxy-decanoyl-CoA is converted to 3-oxo-decanoyl-CoA (catalysed by HSD17B10; Rhea 31188; PMID 9553139)
23. 3-oxo-decanoyl-CoA is converted to Octanoyl-CoA (catalysed by ACAA2; Rhea 31089)
24. Octanoyl-CoA is converted to 2E-octanoyl-CoA (catalysed by ACADSB; Rhea 48180; PMID 7698750)
25. 2E-octanoyl-CoA is converted to 3S-hydroxy-octanoyl-CoA (catalysed by ECHS1; Rhea 31201; PMID 26251176)
26. 3S-hydroxy-octanoyl-CoA is converted to 3-oxo-octanoyl-CoA (catalysed by HSD17B10; PMID 9553139)
27. 3-oxo-octanoyl-CoA is converted to Hexanoyl-CoA (catalysed by ACAA2; Rhea 31205)
28. Hexanoyl-CoA is converted to 2E-hexenoyl-CoA (catalysed by ACADSB; Rhea 43464; PMID 7698750)
29. 2E-hexenoyl-CoA is converted to 3S-hydroxyhexanoyl-CoA (catalysed by ECHS1; Rhea 30549; PMID 26251176)
30. 3S-hydroxyhexanoyl-CoA is converted to 3-Oxohexanoyl-CoA (catalysed by HSD17B10; Rhea 31144; PMID 9553139)
31. 3-Oxohexanoyl-CoA is converted to Butyryl-CoA (catalysed by ACAA2; Rhea 31113)
32. Butyryl-CoA is converted to 2E-butanoyl-CoA (catalysed by ACADSB; Rhea 24004; PMID 7698750)
33. 2E-butanoyl-CoA is converted to 3S-hydroxybutanoyl-CoA (catalysed by ECHS1; Rhea 26560; PMID 26251176)
34. 3S-hydroxybutanoyl-CoA is converted to 3-oxo-butanoyl-CoA (catalysed by HSD17B10; Rhea 16197; PMID 9553139)
35. 3S-hydroxybutanoyl-CoA is converted to 3-oxo-butanoyl-CoA (Rhea 30799)
36. 3-oxo-butanoyl-CoA is converted to Acetyl-CoA (catalysed by ACAA2)
37. gamma-Linolenic acid is converted to gamma-linolenoyl-CoA (catalysed by Long-chain-fatty-acid--CoA ligase)
38. gamma-linolenoyl-CoA is converted to 2E,6Z,9Z,12Z-octadecatetraenoyl-CoA
39. 2E,6Z,9Z,12Z-octadecatetraenoyl-CoA is converted to 3S-hydroxy-gamma-linoleoyl-CoA
40. 3S-hydroxy-gamma-linoleoyl-CoA is converted to 3-oxo-gamma-linoleoyl-CoA
41. 3-oxo-gamma-linoleoyl-CoA is converted to 4Z,7Z,10Z-hexadecatrienoyl-CoA
42. 4Z,7Z,10Z-hexadecatrienoyl-CoA is converted to 2E,4Z,7Z,10Z-hexadecatetraenoyl-CoA
43. 2E,4Z,7Z,10Z-hexadecatetraenoyl-CoA is converted to 3E,7Z,10Z-hexadecatrienoyl-CoA
44. 3E,7Z,10Z-hexadecatrienoyl-CoA is converted to 2E,7Z,10Z-hexadecatrienoyl-CoA
45. Arachidonic acid is converted to Arachidonyl-CoA (catalysed by Long-chain-fatty-acid--CoA ligase)
46. Arachidonyl-CoA is converted to 2E,5Z,8Z,11Z,14Z-eicosapentaenoyl-CoA
47. 2E,5Z,8Z,11Z,14Z-eicosapentaenoyl-CoA is converted to 3S-Hydroxy-arachidonoyl-CoA
48. 3S-Hydroxy-arachidonoyl-CoA is converted to 3-oxo-arachidonoyl-CoA
49. 3-oxo-arachidonoyl-CoA is converted to 3Z,6Z,9Z,12Z-octadecatetraenoyl-CoA
50. 3Z,6Z,9Z,12Z-octadecatetraenoyl-CoA is converted to 2E,6Z,9Z,12Z-octadecatetraenoyl-CoA
51. 9Z-palmitoleic acid is converted to 9-palmitoleoyl-CoA (catalysed by ACSL3; Rhea 33647)
52. 9-palmitoleoyl-CoA is converted to 2E-9Z-hexadecadienoyl-CoA (Rhea 47304)
53. 2E-9Z-hexadecadienoyl-CoA is converted to 3S-Hydroxy-9Z-hexadecenoyl-CoA (catalysed by ECHS1; PMID 26251176)
54. 3S-Hydroxy-9Z-hexadecenoyl-CoA is converted to 3-oxo-9Z-hexadecenoyl-CoA
55. 3-oxo-9Z-hexadecenoyl-CoA is converted to 7Z-tetradecenoyl-CoA
56. 7Z-tetradecenoyl-CoA is converted to 2E,7Z-tetradecadienoyl-CoA
57. 2E,7Z-tetradecadienoyl-CoA is converted to 3S-hydroxy-7Z-tetradecadienoyl-CoA (catalysed by ECHS1; PMID 26251176)
58. 3S-hydroxy-7Z-tetradecadienoyl-CoA -- 3-oxo-7Z-tetradecadienoyl-CoA (3-hydroxyacyl-CoA dehydrogenase)
59. 3-oxo-7Z-tetradecadienoyl-CoA -- 5Z-dodecenoyl-CoA (3-ketoacyl-CoA thiolase)
60. 5Z-dodecenoyl-CoA -- 2E,5Z-dodecadienoyl-CoA (acyl-CoA dehydrogenase)
61. 2E,5Z-dodecadienoyl-CoA -- 3S-Hydroxy-5Z-dodecenoyl-CoA (catalysed by ECHS1; enoyl-CoA hydratase; PMID 26251176)
62. 3S-Hydroxy-5Z-dodecenoyl-CoA -- 3-oxo-5Z-dodecenoyl-CoA (3-hydroxyacyl-CoA dehydrogenase)
63. 3-oxo-5Z-dodecenoyl-CoA -- 3Z-decenoyl-CoA (3-ketoacyl-CoA thiolase)
64. 3Z-decenoyl-CoA is converted to 2E-Decenoyl-CoA (catalysed by ECI1; Rhea 23717; PMID 7818490)
65. Stearic acid is converted to Stearoyl-CoA (catalysed by Long-chain-fatty-acid--CoA ligase)
66. Stearoyl-CoA is converted to 2E-Octadecenoyl-CoA (Rhea 47240)
67. 2E-Octadecenoyl-CoA is converted to 3S-hydroxystearoyl-CoA
68. 3S-hydroxystearoyl-CoA is converted to 3-oxostearoyl-CoA
69. 3-oxostearoyl-CoA is converted to Palmitoyl-CoA
70. Palmitoyl-CoA is converted to 2E-hexadecenoyl-CoA (Rhea 43448)
71. 2E-hexadecenoyl-CoA is converted to 3S-hydroxypalmitoyl-CoA (catalysed by ECHS1; Rhea 31165; PMID 26251176)
72. 3S-hydroxypalmitoyl-CoA is converted to 3-oxopalmitoyl-CoA (catalysed by HSD17B10; Rhea 31160; PMID 9553139)
73. 3-oxopalmitoyl-CoA is converted to myristoyl-CoA (catalysed by ACAA2)
74. myristoyl-CoA is converted to 2E-tetradecenoyl-CoA (catalysed by ACADSB; Rhea 40183; PMID 7698750)
75. 2E-tetradecenoyl-CoA is converted to 3S-Hydroxymyristoyl-CoA (catalysed by ECHS1; PMID 26251176)
76. 3S-Hydroxymyristoyl-CoA is converted to 3-oxo-myristoyl-CoA (catalysed by HSD17B10; Rhea 31168; PMID 9553139)
77. 3-oxo-myristoyl-CoA is converted to Lauroyl-CoA (catalysed by ACAA2; Rhea 31093)
78. Lauroyl-CoA is converted to 2E-Dodecenoyl-CoA (catalysed by ACADSB; Rhea 47296; PMID 7698750)
79. 2E-Dodecenoyl-CoA is converted to 3S-hydroxylauroyl-CoA (catalysed by ECHS1; Rhea 31077; PMID 26251176)
80. 3S-hydroxylauroyl-CoA is converted to 3-oxo-lauroyl-CoA (catalysed by HSD17B10; Rhea 31180; PMID 9553139)
81. 3-oxo-lauroyl-CoA is converted to Decanoyl-CoA (catalysed by ACAA2; Rhea 31185)
82. Decanoyl-CoA is converted to 2E-Decenoyl-CoA (catalysed by ACADSB; Rhea 48176; PMID 7698750)
83. Palmitic acid is converted to Palmitoyl-CoA (catalysed by Long-chain-fatty-acid--CoA ligase; Rhea 30751)
84. Myristic acid is converted to myristoyl-CoA (catalysed by Long-chain-fatty-acid--CoA ligase)
85. Lauric acid is converted to Lauroyl-CoA
86. Oleic acid is converted to oleoyl-CoA (catalysed by Long-chain-fatty-acid--CoA ligase)
87. oleoyl-CoA is converted to 2E,9Z-octadecadienoyl-CoA
88. 2E,9Z-octadecadienoyl-CoA is converted to 3S-Hydroxy-oleoyl-CoA (Rhea 47425)
89. 3S-Hydroxy-oleoyl-CoA is converted to 3-oxo-oleoyl-CoA (Rhea 47429)
90. 3-oxo-oleoyl-CoA is converted to 7Z-hexadecenoyl-CoA (Rhea 47401)
91. 7Z-hexadecenoyl-CoA is converted to 2E,7Z-hexadacadienoyl-CoA (Rhea 47433)
92. 2E,7Z-hexadacadienoyl-CoA is converted to 3S-Hydroxy-7Z-hexadecenoyl-CoA (Rhea 47437)
93. 3S-Hydroxy-7Z-hexadecenoyl-CoA is converted to 3-oxo-7Z-hexadecenoyl-CoA
94. 3-oxo-7Z-hexadecenoyl-CoA is converted to 5Z-tetradecenoyl-CoA (Rhea 47445)
95. 5Z-tetradecenoyl-CoA is converted to 2E,5Z-tetradecadienoyl-CoA (catalysed by ACADL; Rhea 47449)
96. 2E,5Z-tetradecadienoyl-CoA is converted to 3S-hydroxy-5Z-tetradecadienoyl-CoA
97. 3S-hydroxy-5Z-tetradecadienoyl-CoA is converted to 3-oxo-5Z-tetradecenoyl-CoA (Rhea 47457)
98. 3-oxo-5Z-tetradecenoyl-CoA is converted to 3Z-dodecenoyl-CoA (catalysed by ACAA2; Rhea 47461)
99. 3Z-dodecenoyl-CoA is converted to 2E-Dodecenoyl-CoA (catalysed by ECI1; PMID 7818490)
100. 5Z,8Z,11Z,14Z,17Z-eicosapentaenoic acid is converted to 5Z,8Z,11Z,14Z,17Z-eicosapentaenoyl-CoA (catalysed by ACSL3; Rhea 67848)
101. 5Z,8Z,11Z,14Z,17Z-eicosapentaenoyl-CoA is converted to 2E,5Z,8Z,11Z,14Z,17Z-eicosahexaenoyl-CoA
102. 2E,5Z,8Z,11Z,14Z,17Z-eicosahexaenoyl-CoA is converted to 3S-Hydroxy-5Z,8Z,11Z,14Z,17Z-eicosapentaenoyl-CoA
103. 3S-Hydroxy-5Z,8Z,11Z,14Z,17Z-eicosapentaenoyl-CoA is converted to 3-oxo-Hydroxy-5Z,8Z,11Z,14Z,17Z-eicosapentaenoyl-CoA
104. 3-oxo-Hydroxy-5Z,8Z,11Z,14Z,17Z-eicosapentaenoyl-CoA is converted to 3Z,6Z,9Z,12Z,15Z-octadecapentaenoyl-CoA
105. 3Z,6Z,9Z,12Z,15Z-octadecapentaenoyl-CoA is converted to 2E,6Z,9Z,12Z,15Z-octadecapentaenoyl-CoA
106. 2E,6Z,9Z,12Z,15Z-octadecapentaenoyl-CoA is converted to 3S-Hydroxy-6Z,9Z,12Z,15Z-octadecatetraenoyl-CoA
107. 3S-Hydroxy-6Z,9Z,12Z,15Z-octadecatetraenoyl-CoA is converted to 3-oxo-6Z,9Z,12Z,15Z-octadecatetraenoyl-CoA
108. 3-oxo-6Z,9Z,12Z,15Z-octadecatetraenoyl-CoA is converted to 4Z,7Z,10Z,13Z-hexadecatetraenoyl-CoA
109. 4Z,7Z,10Z,13Z-hexadecatetraenoyl-CoA is converted to 2E,4Z,7Z,10Z,13Z-hexadecapentaenoyl-CoA
110. 2E,4Z,7Z,10Z,13Z-hexadecapentaenoyl-CoA is converted to 3E,7Z,10Z,13Z-hexadecatetraenoyl-CoA
111. 3E,7Z,10Z,13Z-hexadecatetraenoyl-CoA is converted to 2E,7Z,10Z,13Z-hexadecatetraenoyl-CoA
112. 2E,7Z,10Z,13Z-hexadecatetraenoyl-CoA is converted to 3S-Hydroxy-7Z,10Z,13Z-hexadecatrienoyl-CoA (catalysed by ECHS1; PMID 26251176)
113. 3S-Hydroxy-7Z,10Z,13Z-hexadecatrienoyl-CoA is converted to 3oxo-7Z,10Z,13Z-hexadecatrienoyl-CoA (catalysed by HSD17B10; PMID 9553139)
114. 3oxo-7Z,10Z,13Z-hexadecatrienoyl-CoA is converted to 5Z,8Z,11Z-tetradecatrienoyl-CoA (catalysed by ACAA2)
115. 5Z,8Z,11Z-tetradecatrienoyl-CoA is converted to 2E,5Z,8Z,11Z-tetradecatetraenoyl-CoA (catalysed by ACADSB; PMID 7698750)
116. 2E,5Z,8Z,11Z-tetradecatetraenoyl-CoA is converted to 3S-Hydroxy-5Z,8Z,11Z-tetradecatrienoyl-CoA (catalysed by ECHS1; PMID 26251176)
117. 3S-Hydroxy-5Z,8Z,11Z-tetradecatrienoyl-CoA is converted to 3-oxo-5Z,8Z,11Z-tetradecatrienoyl-CoA (catalysed by HSD17B10; PMID 9553139)
118. 3-oxo-5Z,8Z,11Z-tetradecatrienoyl-CoA is converted to 3Z,6Z,9Z-dodecatrienoyl-CoA (catalysed by ACAA2)
119. 3Z,6Z,9Z-dodecatrienoyl-CoA is converted to 2E,6Z,9Z-dodecatrienoyl-CoA (catalysed by ECI1; PMID 7818490)
120. 2E,6Z,9Z-dodecatrienoyl-CoA is converted to 3S-Hydroxy-dodecadienoyl-CoA (catalysed by ECHS1; PMID 26251176)
121. 3S-Hydroxy-dodecadienoyl-CoA is converted to 3-oxo-dodecadienoyl-CoA (catalysed by HSD17B10; PMID 9553139)
122. 3-oxo-dodecadienoyl-CoA is converted to 4Z,7Z-decadienoyl-CoA (catalysed by ACAA2)
123. 4Z,7Z-decadienoyl-CoA is converted to 2E,4Z,7Z-decatrienoyl-CoA (catalysed by ACADSB; PMID 7698750)
124. 2E,4Z,7Z-decatrienoyl-CoA is converted to 3E,7Z-decadienoyl-CoA (catalysed by DECR1; PMID 15531764)
125. 3E,7Z-decadienoyl-CoA is converted to 2E,7Z-decadienoyl-CoA (catalysed by ECI1; PMID 7818490)
126. 2E,7Z-decadienoyl-CoA is converted to 3S-Hydroxy-7Z-decenoyl-CoA (catalysed by ECHS1; PMID 26251176)
127. 3S-Hydroxy-7Z-decenoyl-CoA is converted to 3-oxo-7Z-decenoyl-CoA (catalysed by HSD17B10; PMID 9553139)
128. 3-oxo-7Z-decenoyl-CoA -- 5Z-octenoyl-CoA (catalysed by ACAA2; 3-ketoacyl-CoA thiolase)
129. 5Z-octenoyl-CoA -- 2E,5Z-octadienoyl-CoA (catalysed by ACADSB; acyl-CoA dehydrogenase; PMID 7698750)
130. 2E,5Z-octadienoyl-CoA -- 3S-Hydroxy-5Z-octenoyl-CoA (catalysed by ECHS1; enoyl-CoA hydratase; PMID 26251176)
131. 3S-Hydroxy-5Z-octenoyl-CoA -- 3-oxo-5Z-octenoyl-CoA (catalysed by HSD17B10; 3-hydroxyacyl-CoA dehydrogenase; PMID 9553139)
132. 3-oxo-5Z-octenoyl-CoA is converted to 3Z-hexenoyl-CoA (catalysed by ACAA2)
133. 3Z-hexenoyl-CoA is converted to 2E-hexenoyl-CoA (catalysed by ECI1; Rhea 457749; PMID 7818490)
134. Docosahexaenoic acid is converted to docosahexaenoyl-CoA (Rhea 44932)
135. docosahexaenoyl-CoA is converted to 2E,4E,7Z,10Z,13Z,16Z,19Z-Docosaheptaenoyl-CoA
136. 2E,4E,7Z,10Z,13Z,16Z,19Z-Docosaheptaenoyl-CoA is converted to 3E,7Z,10Z,13Z,16Z,19Z-docosahexaenoyl-CoA
137. 3E,7Z,10Z,13Z,16Z,19Z-docosahexaenoyl-CoA is converted to 2E,7Z,10Z,13Z,16Z,19Z-docosahexaenoyl-CoA
138. 2E,7Z,10Z,13Z,16Z,19Z-docosahexaenoyl-CoA is converted to 3S-hydroxy-7Z,10Z,13Z,16Z,19Z-docosapentaenoyl-CoA
139. 3S-hydroxy-7Z,10Z,13Z,16Z,19Z-docosapentaenoyl-CoA is converted to 3-oxo-7Z,10Z,13Z,16Z,19Z-docosapentaenoyl-CoA
140. 3-oxo-7Z,10Z,13Z,16Z,19Z-docosapentaenoyl-CoA is converted to 5Z,8Z,11Z,14Z,17Z-eicosapentaenoyl-CoA
141. alpha-Linolenic acid is converted to 9Z,12Z,15Z-octadecatrienoyl-CoA
142. 9Z,12Z,15Z-octadecatrienoyl-CoA is converted to 2E,9Z,12Z,15Z-octadecatetraenoyl-CoA
143. 2E,9Z,12Z,15Z-octadecatetraenoyl-CoA is converted to 3S-hydroxy-9Z,12Z,15Z-octadecatrienoyl-CoA
144. 3S-hydroxy-9Z,12Z,15Z-octadecatrienoyl-CoA is converted to 3-oxo-9Z,12Z,15Z-octadecatrienoyl-CoA
145. 3-oxo-9Z,12Z,15Z-octadecatrienoyl-CoA is converted to 7Z,10Z,13Z-hexadecatrienoyl-CoA
146. 7Z,10Z,13Z-hexadecatrienoyl-CoA is converted to 2E,7Z,10Z,13Z-hexadecatetraenoyl-CoA

Gene products (9): EHHADH, ACSL3, ECHS1, DECR1, ACADL, ECI1, ACAA2, HSD17B10, ACADSB

Small molecules: Stearoyl-CoA (LIPID MAPS LMFA07050369), 2E-Octadecenoyl-CoA (LIPID MAPS LMFA07050385), 3S-hydroxystearoyl-CoA (LIPID MAPS LMFA07050159), 3-oxostearoyl-CoA (LIPID MAPS LMFA07050248), Palmitoyl-CoA (LIPID MAPS LMFA07050360), 2E-hexadecenoyl-CoA (LIPID MAPS LMFA07050144), 3S-hydroxypalmitoyl-CoA (LIPID MAPS LMFA07050161), 3-oxopalmitoyl-CoA (LIPID MAPS LMFA07050250), myristoyl-CoA (LIPID MAPS LMFA07050352), 2E-tetradecenoyl-CoA (LIPID MAPS LMFA07050396), 3S-Hydroxymyristoyl-CoA (LIPID MAPS LMFA07050257), 3-oxo-myristoyl-CoA (LIPID MAPS LMFA07050256), Lauroyl-CoA (LIPID MAPS LMFA07050340), 2E-Dodecenoyl-CoA (LIPID MAPS LMFA07050176), 3S-hydroxylauroyl-CoA (LIPID MAPS LMFA07050158), 3-oxo-lauroyl-CoA (LIPID MAPS LMFA07050013), Decanoyl-CoA (LIPID MAPS LMFA07050313), 2E-Decenoyl-CoA (LIPID MAPS LMFA07050391), 3S-hydroxy-decanoyl-CoA (LIPID MAPS LMFA07050403), 3-oxo-decanoyl-CoA (LIPID MAPS LMFA07050239), Octanoyl-CoA (LIPID MAPS LMFA07050355), 2E-octanoyl-CoA (LIPID MAPS LMFA07050394), 3S-hydroxy-octanoyl-CoA (LIPID MAPS LMFA07050160), 3-oxo-octanoyl-CoA (LIPID MAPS LMFA07050249), Hexanoyl-CoA (LIPID MAPS LMFA07050328), 2E-hexenoyl-CoA (LIPID MAPS LMFA07050393), 3S-hydroxyhexanoyl-CoA (LIPID MAPS LMFA07050156), 3-Oxohexanoyl-CoA (LIPID MAPS LMFA07050242), Butyryl-CoA (LIPID MAPS LMFA07050292), 2E-butanoyl-CoA (LIPID MAPS LMFA07050307), 3S-hydroxybutanoyl-CoA (LIPID MAPS LMFA07050153), 3-oxo-butanoyl-CoA (LIPID MAPS LMFA07050030), Acetyl-CoA (LIPID MAPS LMFA07050281), oleoyl-CoA (LIPID MAPS LMFA07050356), 2E,9Z-octadecadienoyl-CoA (LIPID MAPS LMFA07050414), 3S-Hydroxy-oleoyl-CoA (LIPID MAPS LMFA07050415), 3-oxo-oleoyl-CoA (LIPID MAPS LMFA07050416), 7Z-hexadecenoyl-CoA (LIPID MAPS LMFA07050417), 2E,7Z-hexadacadienoyl-CoA (LIPID MAPS LMFA07050418), 3S-Hydroxy-7Z-hexadecenoyl-CoA (LIPID MAPS LMFA07050419), 3-oxo-7Z-hexadecenoyl-CoA (LIPID MAPS LMFA07050420), 5Z-tetradecenoyl-CoA (LIPID MAPS LMFA07050305), 2E,5Z-tetradecadienoyl-CoA (LIPID MAPS LMFA07050421), 3S-hydroxy-5Z-tetradecadienoyl-CoA (LIPID MAPS LMFA07050422), 3-oxo-5Z-tetradecenoyl-CoA (LIPID MAPS LMFA07050423), 3Z-dodecenoyl-CoA (LIPID MAPS LMFA07050302), Linoleoyl-CoA (LIPID MAPS LMFA07050343), (2E,9Z,12Z)-octadecatrienoyl-CoA (LIPID MAPS LMFA07050404), 3S-hydroxy-9Z,12Z-octadecadienoyl-CoA (LIPID MAPS LMFA07050405), (9Z,12Z)-3-oxolinoleoyl-CoA (LIPID MAPS LMFA07050136), 7Z,10Z-hexadecadienoyl-CoA (LIPID MAPS LMFA07050406), 2E,7Z,10Z-hexadecatrienoyl-CoA (LIPID MAPS LMFA07050429), 3S-hydroxy-7Z,10Z-hexadecadienoyl-CoA (LIPID MAPS LMFA07050439), 3-oxo-7Z,10Z-hexadecadienoyl-CoA (LIPID MAPS LMFA07050440), 5Z,8Z-tetradecadienoyl-CoA (LIPID MAPS LMFA07050296), 2E,5Z,8Z-tetradecatrienoyl-CoA (LIPID MAPS LMFA07050468), 3S-hydroxy-5Z,8Z-tetradecadienoyl-CoA (LIPID MAPS LMFA07050469), 3-oxo-5Z,8Z-tetradecadienoyl-CoA (LIPID MAPS LMFA07050470), 3Z,6Z-dodecadienoyl-CoA (LIPID MAPS LMFA07050295), 2E,6Z-dodecadienoyl-CoA (LIPID MAPS LMFA07050111),
3S-Hydroxy-6Z-dodecenoyl-CoA (LIPID MAPS LMFA07050471), 3-oxo-6Z-dodecenoyl-CoA (LIPID MAPS LMFA07050472), 4Z-decenoyl-CoA (LIPID MAPS LMFA07050301), 2E,4Z-decadienoyl-CoA (LIPID MAPS LMFA07050110), 3E-decenoyl-CoA (LIPID MAPS LMFA07050386), Arachidonyl-CoA (LIPID MAPS LMFA07050288), 2E,5Z,8Z,11Z,14Z-eicosapentaenoyl-CoA (LIPID MAPS LMFA07050410), 3S-Hydroxy-arachidonoyl-CoA (LIPID MAPS LMFA07050411), 3-oxo-arachidonoyl-CoA (LIPID MAPS LMFA07050412), 3Z,6Z,9Z,12Z-octadecatetraenoyl-CoA (LIPID MAPS LMFA07050413), 4Z,7Z,10Z-hexadecatrienoyl-CoA (LIPID MAPS LMFA07050438), 2E,4Z,7Z,10Z-hexadecatetraenoyl-CoA (LIPID MAPS LMFA07050484), 3E,7Z,10Z-hexadecatrienoyl-CoA (LIPID MAPS LMFA07050485), 9Z,12Z,15Z-octadecatrienoyl-CoA (LIPID MAPS LMFA07050286), 2E,9Z,12Z,15Z-octadecatetraenoyl-CoA (LIPID MAPS LMFA07050424), 3S-hydroxy-9Z,12Z,15Z-octadecatrienoyl-CoA (LIPID MAPS LMFA07050425), 3-oxo-9Z,12Z,15Z-octadecatrienoyl-CoA (LIPID MAPS LMFA07050426), 7Z,10Z,13Z-hexadecatrienoyl-CoA (LIPID MAPS LMFA07050427), 2E,7Z,10Z,13Z-hexadecatetraenoyl-CoA (LIPID MAPS LMFA07050428), 3S-Hydroxy-7Z,10Z,13Z-hexadecatrienoyl-CoA (LIPID MAPS LMFA07050455), 3oxo-7Z,10Z,13Z-hexadecatrienoyl-CoA (LIPID MAPS LMFA07050456), 5Z,8Z,11Z-tetradecatrienoyl-CoA (LIPID MAPS LMFA07050457), 2E,5Z,8Z,11Z-tetradecatetraenoyl-CoA (LIPID MAPS LMFA07050458), 3S-Hydroxy-5Z,8Z,11Z-tetradecatrienoyl-CoA (LIPID MAPS LMFA07050459), 3-oxo-5Z,8Z,11Z-tetradecatrienoyl-CoA (LIPID MAPS LMFA07050460), 3Z,6Z,9Z-dodecatrienoyl-CoA (LIPID MAPS LMFA07050461), 2E,6Z,9Z-dodecatrienoyl-CoA (LIPID MAPS LMFA07050462), 3S-Hydroxy-dodecadienoyl-CoA (LIPID MAPS LMFA07050463), 3-oxo-dodecadienoyl-CoA (LIPID MAPS LMFA07050464), 4Z,7Z-decadienoyl-CoA (LIPID MAPS LMFA07050465), 2E,4Z,7Z-decatrienoyl-CoA (LIPID MAPS LMFA07050466), 3E,7Z-decadienoyl-CoA (LIPID MAPS LMFA07050467), 2E,7Z-decadienoyl-CoA (LIPID MAPS LMFA07050437), 3S-Hydroxy-7Z-decenoyl-CoA (LIPID MAPS LMFA07050436), 3-oxo-7Z-decenoyl-CoA (LIPID MAPS LMFA07050435), 5Z-octenoyl-CoA (LIPID MAPS LMFA07050434), 2E,5Z-octadienoyl-CoA (LIPID MAPS LMFA07050433), 3S-Hydroxy-5Z-octenoyl-CoA (LIPID MAPS LMFA07050432), 3-oxo-5Z-octenoyl-CoA (LIPID MAPS LMFA07050431), 3Z-hexenoyl-CoA (LIPID MAPS LMFA07050430), gamma-linolenoyl-CoA (LIPID MAPS LMFA07050322), 2E,6Z,9Z,12Z-octadecatetraenoyl-CoA (LIPID MAPS LMFA07050407), 3S-hydroxy-gamma-linoleoyl-CoA (LIPID MAPS LMFA07050408), 3-oxo-gamma-linoleoyl-CoA (LIPID MAPS LMFA07050409), 9-palmitoleoyl-CoA (LIPID MAPS LMFA07050359), 2E-9Z-hexadecadienoyl-CoA (LIPID MAPS LMFA07050473), 3S-Hydroxy-9Z-hexadecenoyl-CoA (LIPID MAPS LMFA07050474), 3-oxo-9Z-hexadecenoyl-CoA (LIPID MAPS LMFA07050475), 7Z-tetradecenoyl-CoA (LIPID MAPS LMFA07050476), 2E,7Z-tetradecadienoyl-CoA (LIPID MAPS LMFA07050477), 3S-hydroxy-7Z-tetradecadienoyl-CoA (LIPID MAPS LMFA07050478), 3-oxo-7Z-tetradecadienoyl-CoA (LIPID MAPS LMFA07050479), 5Z-dodecenoyl-CoA (LIPID MAPS LMFA07050480), 2E,5Z-dodecadienoyl-CoA (LIPID MAPS LMFA07050375),
3S-Hydroxy-5Z-dodecenoyl-CoA (LIPID MAPS LMFA07050481), 3-oxo-5Z-dodecenoyl-CoA (LIPID MAPS LMFA07050482), 3Z-decenoyl-CoA (LIPID MAPS LMFA07050483), docosahexaenoyl-CoA (LIPID MAPS LMFA07050121), 2E,4E,7Z,10Z,13Z,16Z,19Z-Docosaheptaenoyl-CoA (LIPID MAPS LMFA07050171), 3E,7Z,10Z,13Z,16Z,19Z-docosahexaenoyl-CoA (LIPID MAPS LMFA07050442), 2E,7Z,10Z,13Z,16Z,19Z-docosahexaenoyl-CoA (LIPID MAPS LMFA07050443), 3S-hydroxy-7Z,10Z,13Z,16Z,19Z-docosapentaenoyl-CoA (LIPID MAPS LMFA07050444), 3-oxo-7Z,10Z,13Z,16Z,19Z-docosapentaenoyl-CoA (LIPID MAPS LMFA07050130), 5Z,8Z,11Z,14Z,17Z-eicosapentaenoyl-CoA (LIPID MAPS LMFA07050122), 2E,5Z,8Z,11Z,14Z,17Z-eicosahexaenoyl-CoA (LIPID MAPS LMFA07050445), 3S-Hydroxy-5Z,8Z,11Z,14Z,17Z-eicosapentaenoyl-CoA (LIPID MAPS LMFA07050446), 3-oxo-Hydroxy-5Z,8Z,11Z,14Z,17Z-eicosapentaenoyl-CoA (LIPID MAPS LMFA07050447), 3Z,6Z,9Z,12Z,15Z-octadecapentaenoyl-CoA (LIPID MAPS LMFA07050448), 2E,6Z,9Z,12Z,15Z-octadecapentaenoyl-CoA (LIPID MAPS LMFA07050449), 3S-Hydroxy-6Z,9Z,12Z,15Z-octadecatetraenoyl-CoA (LIPID MAPS LMFA07050450), 3-oxo-6Z,9Z,12Z,15Z-octadecatetraenoyl-CoA (LIPID MAPS LMFA07050451), 4Z,7Z,10Z,13Z-hexadecatetraenoyl-CoA (LIPID MAPS LMFA07050452), 2E,4Z,7Z,10Z,13Z-hexadecapentaenoyl-CoA (LIPID MAPS LMFA07050453), 3E,7Z,10Z,13Z-hexadecatetraenoyl-CoA (LIPID MAPS LMFA07050454), Lauric acid (LIPID MAPS LMFA01010012), Myristic acid (LIPID MAPS LMFA01010014), Palmitic acid (LIPID MAPS LMFA01010001), 9Z-palmitoleic acid (LIPID MAPS LMFA01030056), Stearic acid (LIPID MAPS LMFA01010018), Oleic acid (LIPID MAPS LMFA01030002), Linoleic acid (LIPID MAPS LMFA01030120), alpha-Linolenic acid (LIPID MAPS LMFA01030152), gamma-Linolenic acid (LIPID MAPS LMFA01030141), Arachidonic acid (LIPID MAPS LMFA01030001), 5Z,8Z,11Z,14Z,17Z-eicosapentaenoic acid (LIPID MAPS LMFA01030759), Docosahexaenoic acid (LIPID MAPS LMFA01030185)

Literature for components:
- DECR1: PMID 15531764
- ECI1: PMID 7818490
- ACAA2: PMID 25478839
- HSD17B10: PMID 8687463
- ACADSB: PMID 7698750
References:
- Kiema TR et al. (2014) The crystal structure of human mitochondrial 3-ketoacyl-CoA thiolase (T1): insight into the reaction mechanism of its thiolase and thioesterase activities. Acta Crystallogr D Biol Crystallogr. PMID 25478839
- He XY et al. (1998) A human brain L-3-hydroxyacyl-coenzyme A dehydrogenase is identical to an amyloid beta-peptide-binding protein involved in Alzheimer's disease. J Biol Chem. PMID 9553139
- Rozen R et al. (1994) Isolation and expression of a cDNA encoding the precursor for a novel member (ACADSB) of the acyl-CoA dehydrogenase gene family. Genomics. PMID 7698750
- Vredendaal PJ et al. (1996) Human short-chain L-3-hydroxyacyl-CoA dehydrogenase: cloning and characterization of the coding sequence. Biochem Biophys Res Commun. PMID 8687463
- Takahashi Y et al. (1994) Delta 3, delta 2-enoyl-CoA isomerase is the protein that copurifies with human glutathione S-transferases from S-hexylglutathione affinity matrices. Biochem J. PMID 7818490
- Alphey MS et al. (2005) Structure and reactivity of human mitochondrial 2,4-dienoyl-CoA reductase: enzyme-ligand interactions in a distinctive short-chain reductase active site. J Biol Chem. PMID 15531764
- Yamada K et al. (2015) Clinical, biochemical and metabolic characterisation of a mild form of human short-chain enoyl-CoA hydratase deficiency: significance of increased N-acetyl-S-(2-carboxypropyl)cysteine excretion. J Med Genet. PMID 26251176